MNXR147649: Carnitine carboxy-lyase

Reaction: (R)-carnitine (MNXM1105737) + H(+) (MNXM1) = CO2 (MNXM13) + 2-methylcholine (MNXM4294)
Mass and charge balanced.
EC numbers: 4.1.1.42 (carnitine decarboxylase)

The same reaction in each source database:
- MetaCyc CARNITINE-DECARBOXYLASE-RXN: L-carnitine + H+ => 2-methylcholine + CO2
- ModelSEED rxn01728 (Carnitine carboxy-lyase; R02398; carnitine carboxy-lyase; carnitine carboxy-lyase (2-methylcholine-forming); carnitine decarboxylase): H+ + Carnitine = CO2 + 2-Methylcholine
- ModelSEED rxn15331 (Carnitine carboxy-lyase; R02398; carnitine carboxy-lyase; carnitine carboxy-lyase (2-methylcholine-forming); carnitine decarboxylase): H+ + Carnitine = CO2 + 2-Methylcholine
